GT1a (cpd03658) in ModelSEED biochemistry

formula C78H127N5O47R, charge -3, mass 1886.0; SMILES *C(=O)N[C@@H](CO[C@@H]1O[C@H](CO)[C@@H](O[C@@H]2O[C@H](CO)[C@H](O[C@@H]3O[C@H](CO)[C@H](O)[C@H](O[C@@H]4O[C@H](CO)[C@H](O)[C@H](O[C@]5(C(=O)[O-])C[C@H](O)[C@@H](NC(C)=O)[C@H]([C@H](O)[C@@H](CO)O[C@]6(C(=O)[O-])C[C@H](O)[C@@H](NC(C)=O)[C@H]([C@H](O)[C@H](O)CO)O6)O5)[C@H]4O)[C@H]3NC(C)=O)[C@H](O[C@]3(C(=O)[O-])C[C@H](O)[C@@H](NC(C)=O)[C@H]([C@H](O)[C@H](O)CO)O3)[C@H]2O)[C@H](O)[C@H]1O)[C@H](O)/C=C/CCCCCCCCCCCCC

Synonyms: Ganglioside-GT1a; Neu5Ac-alpha2->8Neu5Ac-alpha2->3Gal-beta1->3GalNAc-beta1->4(Neu5Ac- alpha2->3)Gal-beta1->4Glc-beta1->1'Cer; Neu5Ac-alpha2->8Neu5Ac-alpha2->3Gal-beta1->3GalNAc-beta1->4(Neu5Ac- alpha2->3)LacCer; Neu5Ac-alpha2->8Neu5Ac-alpha2->3Gal-beta1->3GalNAc-beta1->4(Neu5Ac-alpha2->3)Gal-beta1->4Glc-beta1->1'Cer; Neu5Ac-alpha2->8Neu5Ac-alpha2->3Gal-beta1->3GalNAc-beta1->4(Neu5Ac-alpha2->3)LacCer; V3(Neu5Ac)2II3Neu5AcGg4Cer; a ganglioside GT1a; alpha-N-acetylneuraminosyl-(2->8)-alpha-N-acetylneuraminosyl-(2->3)-beta-D-galactosyl-(1->3)-N-acetyl-beta-D-galactosaminyl-(1->4)-[alpha-N-acetylneuraminosyl-(2->3)]-beta-D-galactosyl-(1->4)-beta-D-glucosyl-(1<->1')-ceramide(3-)

KEGG C06138, G00112; MetaCyc Ganglioside-GT1a; ChEBI 78447

Formed in:
- CMP-N-acetylneuraminate + GD1a <=> CMP + H+ + GT1a (rxn03184, EC 2.4.99.-, 2.4.99.8)
Consumed in:
- CMP-N-acetylneuraminate + GT1a <=> CMP + H+ + GQ1 (rxn03463, EC 2.4.99.8)
- CMP-N-acetylneuraminate + GT1a <=> CMP + GQ1b (rxn39583)
- H2O + GT1a <=> Neu5Ac + GD1a (rxn52631)